Left side:
- 1-O-hexadecyl-sn-glycero-3-phosphocholine [lysophosphatidylcholine O-16:0/0:0]: CHEBI:64496; formula C24H52NO6P, charge 0; SMILES CCCCCCCCCCCCCCCCOC[C@@H](O)COP(=O)([O-])OCC[N+](C)(C)C
- 1-hexadecanoyl-sn-glycero-3-phosphocholine: CHEBI:72998; formula C24H50NO7P, charge 0; SMILES CCCCCCCCCCCCCCCC(=O)OC[C@@H](O)COP(=O)([O-])OCC[N+](C)(C)C
Right side:
- 1-O-hexadecyl-2-hexadecanoyl-sn-glycero-3-phosphocholine [1-hexadecyl-2-hexadecanoyl-sn-glycero-3-phosphocholine]: CHEBI:72744; formula C40H82NO7P, charge 0; SMILES CCCCCCCCCCCCCCCCOC[C@H](COP(=O)([O-])OCC[N+](C)(C)C)OC(=O)CCCCCCCCCCCCCCC
- sn-glycerol 3-phosphocholine [choline alfoscerate]: CHEBI:16870; formula C8H20NO6P, charge 0; SMILES C[N+](C)(C)CCOP(=O)([O-])OC[C@H](O)CO
Reaction SMILES (left to right): CCCCCCCCCCCCCCCCOC[C@@H](O)COP(=O)([O-])OCC[N+](C)(C)C.CCCCCCCCCCCCCCCC(=O)OC[C@@H](O)COP(=O)([O-])OCC[N+](C)(C)C>>[H][C@@](COCCCCCCCCCCCCCCCC)(COP(=O)([O-])OCC[N+](C)(C)C)OC(=O)CCCCCCCCCCCCCCC.C[N+](C)(C)CCOP(=O)([O-])OC[C@H](O)CO
Status: approved, chemically balanced.

Enzymes curated in Swiss-Prot (2 proteins, 2 organisms):
- Homo sapiens (Human): PLA2G4C, Cytosolic phospholipase A2 gamma (Q9UP65; physiological direction left-to-right; experimental; PMID:19501189)
- Mus musculus (Mouse): Pla2g4c, Cytosolic phospholipase A2 gamma (Q64GA5; physiological direction left-to-right; by similarity)

Literature: PMID:19501189

These participants make up RHEA:63656: 1-O-hexadecyl-sn-glycero-3-phosphocholine + 1-hexadecanoyl-sn-glycero-3-phosphocholine = 1-O-hexadecyl-2-hexadecanoyl-sn-glycero-3-phosphocholine + sn-glycerol 3-phosphocholine
